Cell surface interactions at the vascular wall

Organism: Homo sapiens
Source: Reactome R-HSA-202733; GO: leukocyte migration (GO:0050900)

Leukocyte extravasation is a rigorously controlled process that guides white cell movement from the vascular lumen to sites of tissue inflammation. The powerful adhesive interactions that are required for leukocytes to withstand local flow at the vessel wall is a multistep process mediated by different adhesion molecules. Platelets adhered to injured vessel walls form strong adhesive substrates for leukocytes. For instance, the initial tethering and rolling of leukocytes over the site of injury are mediated by reversible binding of selectins to their cognate cell-surface glycoconjugates.
Endothelial cells are tightly connected through various proteins, which regulate the organization of the junctional complex and bind to cytoskeletal proteins or cytoplasmic interaction partners that allow the transfer of intracellular signals. An important role for these junctional proteins in governing the transendothelial migration of leukocytes under normal or inflammatory conditions has been established.
This pathway describes some of the key interactions that assist in the process of platelet and leukocyte interaction with the endothelium, in response to injury.
References, PMID: 16115029, 14615387, 8578462, 11282294, 10798271, 17525755

Part of: Hemostasis
Contains the pathways:
- Basigin interactions
- Tie2 Signaling
- PECAM1 interactions

Steps, following the curated links (steps without a link are placed after those that make their inputs):

1. JAM2 binds JAM3
Inputs: JAM3 + JAM2
Outputs: JAM2:JAM3
Takes place in: plasma membrane
JAM2 and JAM3 bind each other and are strongly expressed by endothelial cells of high endothelial venules, the predominant site of leukocyte extravasation. JAM2 and JAM3 also bind to the leukocyte integrins VLA-4 and Mac-1 respectively.
Where:
  JAM2:JAM3 = complex of JAM3, JAM2
References, PMID: 16297198, 17525755
Leads to: step 2

2. Integrin alpha4beta1 binds JAM2:JAM3
Inputs: JAM2:JAM3 + VLA-4
Outputs: integrin alpha4beta1:JAM2:JAM3
Takes place in: plasma membrane
Inhibited by: ITGA4:ITGB1:natalizumab
Several key IgSF cell adhesion molecules engage integrin and in so doing impact on the multi-step paradigm of leukocyte emigration. The interaction between JAM2 (JAM-B) and Integrin alpha4beta1 (VLA-4) requires prior binding of JAM2 to JAM3 (JAM-C).
Where:
  VLA-4 = complex of ITGB1, ITGA4
  integrin alpha4beta1:JAM2:JAM3 = complex of JAM2:JAM3, VLA-4
  ITGA4:ITGB1:natalizumab = complex of AN100226 (6591), VLA-4
References, PMID: 12070135, 17525755

3. Heterodimerization of CEACAMs
Inputs: 2 Neutrophil CEACAMs affecting integrin binding to fibronectin
Outputs: CEACAM heterodimer
Takes place in: plasma membrane
The presence of CEACAM dimers was shown to lead to an increase in the binding of the integrin alph5 beta1 receptor to its ligand fibronectin, without changing its cell surface levels, resulting in increased adhesion of these cells to fibronectin.
Where:
  Neutrophil CEACAMs affecting integrin binding to fibronectin = any of CEACAM1, GPI-CEACAM6, CEACAM8
  GPI-CEACAM6: with glycine amide at 320
  CEACAM heterodimer = complex of 2 Neutrophil CEACAMs affecting integrin binding to fibronectin
References, PMID: 17167768

4. Integrin alpha5beta1 binds FN1 dimer
Inputs: Integrin alpha5beta1 [plasma membrane] + FN1 dimer [extracellular region] + Mn2+ [extracellular region]
Outputs: Integrin alpha5beta1:FN1 dimer [plasma membrane]
Positive regulators: CEACAM heterodimer [plasma membrane]
Alpha5beta1 integrin was the first integrin shown to bind fibronectin (FN1). Unlike other FN1-binding integrins it is a specialist at this task. In solution FN1 occurs as a dimer. Binding to alpha5beta1 integrin stimulates FN1 self-association; blocking the RGD-cell binding domain of FN1 blocks fibril formation (Fogerty et al. 1990). FN1 binding is believed to induce integrin clustering, which promotes FN1-FN1 interactions. Integrin clustering is mediated by association between integrins and intracellular actin stress fibers (Calderwood et al. 2000). Binding of integrins to each of the monomers in the FN1 dimer pair is thought to trigger a conformational change in FN1 that exposes 'cryptic' FN1 binding sites that allow additional fibronectin dimers to bind without the requirement for pre-association with integrins (Singh et al. 2010). This non-covalent interaction may involve interactions with fibrillin (Ohashi & Erickson 2009). I1-5 functions as a unit that is the primary FN matrix assembly domain (Sottile et al. 1991) but other units are likely to be involved (Singh et al. 2010). Other integrins able to bind FN1 include alphaIIbBeta3, which is highly expressed on platelets where it predominantly binds fibrinogen leading to thrombus formation but also binds FN1 (Savage et al. 1996). Alpha4beta1 mediates cell-cell contacts and cell-matrix contacts through the ligands VCAM-1 and FN1, respectively (Humphries et al. 1995). Integrins alpha3beta1, alpha4beta7, alphaVbeta1, 3 (Johansson et al. 1997), 6 (Busk et al. 1992) and alpha8beta1 (Muller et al. 1995, Farias et al. 2005) are all able to bind FN1.
Tenacious binding of free fibronectin to cells leads to enhanced fibronectin matrix assembly and the formation of a polymerized fibronectin "cocoon" around the cells. This process is enhanced in the presence of CEACAM molecules.
Where:
  Integrin alpha5beta1 = complex of ITGB1, ITGA5(42-894)
  FN1 dimer = complex of 2 FN1(32-2477)
  Integrin alpha5beta1:FN1 dimer = complex of Integrin alpha5beta1, FN1 dimer, Mn2+
References, PMID: 10801899, 8565074, 12415008, 16258728, 1532572, 20690820, 8314844, 19285555, 2380248, 9159220, 7626807, 1677003, 17167768, 7587632, 15721307
Follows, from another pathway: FN1 dimerizes (in Fibronectin matrix formation)
Leads on, in another pathway, to: FN1 aggregation (in Fibronectin matrix formation)

5. CD99 binds CD99L2
Inputs: CD99 + CD99L2
Outputs: CD99:CD99L2
Takes place in: plasma membrane
CD99 is a glycoprotein found on the leukocytes surface. It has been variously described as a human thymus leukemia Ag (Levy et al. 1979), a Ewing's sarcoma-specific membrane marker molecule (Hamilton et al. 1988) and a putative adhesion molecule (termed E2) involved in spontaneous rosette formation of T cells with erythrocytes (Aubrit et al. 1989, Bernard et al. 1988). CD99L2 is a paralog of CD99 that directly interacts with CD99 to form a heterodimer via its cytoplasmic domain. This interaction positively regulates CD99L2 trafficking to cell surfaces (Nam et al. 2013).
Where:
  CD99:CD99L2 = complex of CD99, CD99L2
References, PMID: 2789140, 316541, 2844401, 2894395

6. CD47 binds SIRP
Inputs: CD47 + CD47-binding SIRPs
Outputs: CD47-binding SIRPs:CD47
Takes place in: plasma membrane
Integrin-associated protein (IAP or CD47) is a receptor for thrombospondin family members, a ligand for the transmembrane signaling protein SIRP-alpha and -gamma, and a component of a supramolecular complex containing specific integrins, heterotrimeric G proteins and cholesterol.
Where:
  CD47-binding SIRPs = any of SIRPG, SIRPA
  CD47-binding SIRPs:CD47 = complex of CD47, CD47-binding SIRPs
References, PMID: 16691243

7. CD48 binds CD244
Inputs: CD244 + CD48
Outputs: CD48:CD244
Takes place in: plasma membrane
CD2, CD48, CD84, CD244 and CD58 have a similar extracellular domain arichitecture consisting of two IgSF domains. CD244 is closely related to CD84 in having a long cytoplasmic tail with tyrosine-based motifs (TxYxxI/V) resembling immunoreceptor tyrosine-based inhibitory motifs (ITIMs). CD2 has a cytoplasmic domain with proline-rich regions which recruit an Src homology 3 (SH3)- containing protein called CD2-associated protein (CD2AP). CD48 is glycosyl-phosphatidyl-inositol (GPI)-anchored to the membrane.
CD244 is known to be activated by binding to CD48 in humans.
Where:
  CD48:CD244 = complex of CD244, CD48
References, PMID: 10764623, 16585556

8. CD74 binds MIF
Inputs: CD74 trimer [plasma membrane] + MIF trimer [extracellular region]
Outputs: MIF trimer:CD74 trimer [plasma membrane]
Macrophage migration inhibitory factor (MIF), one of the first cytokines to be described (George & Vaughan 1962), is an important regulator of innate and adaptive immunity. MIF is an upstream activator of monocytes/macrophages, centrally involved in the pathogenesis of septic shock, arthritis, and other inflammatory conditions (Nishihira 2000, Sanchez-Niño et al. 2013). High-expression Mif alleles are linked to severe rheumatoid arthritis (Morand & Leech 2005). MIF promotes monocyte/macrophage activation and it is required for the optimal expression of TNF-alpha, IL-1, and PGE2 (Calandra & Bucala 1997). MIF-treated macrophages are more phagocytic and better able to destroy intracellular pathogens, such as Leishmania (Rosado & Rodriguez-Sosa 2011). Active MIF is a 37.5 kDa homotrimer.
MIF can bind to CD74 (Leng et al. 2003) and the chemokine receptors CXCR2 and CXCR4 (Bernhagen et al. 2007). Leukocyte recruitment by MIF is mediated by interaction with CXCR2 and CXCR4 (Bernhagen et al. 2007). MIF interaction with CD74 mediates its proproliferative and antiproliferative effects, regulation of B-cell and tumor cell survival, fibrosis and angiogenesis (Starlets et al. 2006). MIF can suppress the immunosuppressive effects of glucocorticoids, inducing a sustained pattern of ERK-1/2 MAP kinase activation (Bach et al. 2009).
MIF is endocytosed to bind the cytosolic protein JAB1 (Schwartz et al. 2012), negatively regulating JAB1-controlled pathways (Kleemann et al. 2000). MIF inhibits JAB1-induced JNK activity, AP-1 activity and JAB1-dependent cell-cycle regulation by stabilizing p27Kip1 protein (Nguyen et al. 2003). Consequently, MIF blocks JAB1-mediated rescue of fibroblasts from growth arrest (Kleemann et al. 2000).
Where:
  CD74 trimer = complex of 3 CD74
  MIF trimer = complex of 3 MIF
  MIF trimer:CD74 trimer = complex of CD74 trimer, MIF trimer
References, PMID: 11089976, 13947220, 9034724, 11032394, 22110378, 16484589, 17435771, 12796500, 19326434, 15576336, 12525254, 22959722, 12782713, 22014447

9. F11R dimerises
Inputs: 2 F11R
Outputs: F11R dimer
Takes place in: plasma membrane
F11R (JAM-A) is the most widely expressed member of the family, and has been shown to be expressed on endothelial and epithelial cells, on platelets, and on a number of leukocyte subsets. In endothelial cells, F11R locates to the tight junctions, where it appears to engage in homophilic binding to F11R on adjacent cells, an interaction that is considered to play a critical role in angiogenesis.
Where:
  F11R dimer = complex of 2 F11R
References, PMID: 17615384, 17505016, 16783819, 17525755

10. FCAMR binds IgA
Inputs: 2xIgA:JCHAIN [extracellular region] + FCAMR [plasma membrane]
Outputs: FCAMR:2xIgA:JCHAIN [plasma membrane]
IgA nephropathy (IgAN), the most common glomerulonephritis, is characterized by the deposition of IgA immune complexes in the glomerular mesangium. This is the result of High affinity immunoglobulin alpha and immunoglobulin mu Fc receptor (FCAMR, CD351) binding to IgA (McDonald et al. 2002).
Where:
  2xIgA:JCHAIN = complex of JCHAIN, 2 IgA
  IgA = complex of IgA Heavy Chain, Ig Antibody Light Chain
  IgA Heavy Chain = complex of IgA C region, Ig Heavy Chain V Region
  IgA C region = any of IGHA1, IGHA2
  Ig Heavy Chain V Region = any of IgH heavy chain V-III region VH26 precursor (IGHV3-23), IGHV7-81(1-?), IGHV(1-?), Ig heavy chain V-I region EU (IGHV1-69), Ig heavy chain V-I region HG3 (IGHV1-46), Ig heavy chain V-II region MCE (IGHV2-5), Ig heavy chain V-II region NEWM (IGHV4-59), Ig heavy chain V-II region OU (IGHV2-70), Ig heavy chain V-II region WAH (IGHV4-39), Ig heavy chain V-III region BRO (IGHV3-13), Ig heavy chain V-III region BUT (IGHV3-53), Ig heavy chain V-III region CAM (IGHV3-30), Ig heavy chain V-III region DOB (IGHV3-9), Ig heavy chain V-III region JON (IGHV3-7), Ig heavy chain V-III region KOL (IGHV3-33), Ig heavy chain V-III region TRO (IGHV3-11), Ig heavy chain V-III region WEA (IGHV3-48), Ig heavy chain V-II region ARH-77 (IGHV4-34), IGHV1-2
  Ig Antibody Light Chain = any of Ig Kappa, Ig Lambda
  Ig Kappa = complex of Ig Kappa Light Chain V Region, IGKC
  Ig Kappa Light Chain V Region = any of IGKV4-1, IGKV1-5, IGLV(23-?), IGKV A18 (IGKV2-29), Ig kappa chain V region EV15 (IGKV5-2), Ig kappa chain V-I region AG (IGKV1D-33), Ig kappa chain V-I region AU (IGKV1D-33), Ig kappa chain V-I region BAN (IGKV1-16), Ig kappa chain V-I region DEE (IGKV1D-39), Ig kappa chain V-I region Daudi (IGKV1D-39), Ig kappa chain V-I region Gal (IGKV1-17), Ig kappa chain V-I region HK101 (IGKV1D-16), Ig kappa chain V-I region Wes (IGKV1D-12), Ig kappa chain V-II region Cum (IGKV2D-40), Ig kappa chain V-II region FR (IGKV2D-28), Ig kappa chain V-II region RPMI 6410 (IGKV2-30), Ig kappa chain V-III region B6 (IGKV3-20), Ig kappa chain V-III region POM (IGKV3-15), Ig kappa chain V-III region VG (IGKV3-11), IGHV1-2, IGKV1-12, IGKV2-28 (IGKV2D-28), IGKV2D-30, IGKV3D-20
  Ig Lambda = complex of Ig Lambda C region, Ig Lambda Light Chain V Region
  Ig Lambda C region = any of IGLC1, IGLC2, IGLC3, IGLC6, IGLC7
  Ig Lambda Light Chain V Region = any of IGLV8-61(1-?), IGLV4-3, IGLV1-36(1-?), IGLV2-18(1-?), IGLV2-33(1-?), IGLV3-16(1-?), IGLV5-37(1-?), IGLV1-40(1-?), IGLV1-44(1-?), IGLV3-22(1-?), IGLV7-43(1-?), IGLV5-45(1-?), IGLV4-60(1-?), IGLV10-54(1-?), IGLV2-11(1-?), IGLV2-23(1-?), IGLV3-25(1-?), IGLV3-27(1-?), IGLV3-12(1-?), IGLV7-46(1-?), IGLV11-55(1-?), IGLV4-69(1-?), Ig lambda chain V region 4A (IGLV7-43), Ig lambda chain V-I region HA (IGLV1-47), Ig lambda chain V-I region NEW (IGLV1-51), Ig lambda chain V-I region NEWM (IGLV1-40), Ig lambda chain V-I region VOR (IGLV1-44), Ig lambda chain V-II region BOH (IGLV2-11), Ig lambda chain V-II region MGC (IGLV2-8), Ig lambda chain V-II region NEI (IGLV2-23), Ig lambda chain V-II region TOG (IGLV2-14), Ig lambda chain V-III region LOI (IGLV3-21), Ig lambda chain V-III region SH (IGLV3-19), Ig lambda chain V-IV region Bau (IGLV3-1), Ig lambda chain V-IV region Hil (IGLV3-25), Ig lambda chain V-IV region Kern (IGLV3-27), Ig lambda chain V-VI region AR (IGLV6-57)
  FCAMR:2xIgA:JCHAIN = complex of 2xIgA:JCHAIN, FCAMR
References, PMID: 11779189

11. Binding of GPVI:Fc Epsilon R1 gamma receptor complex with collagen
Inputs: Collagen type I fibril [extracellular region] + GPVI:FceRI gamma:FYN:LYN [plasma membrane]
Outputs: GPVI:FceRI gamma:FYN:LYN:Collagen type I [plasma membrane]
GPVI receptor has little affinity for soluble forms of collagen but binds collagen fibrils. Recent structural models indicate that each GPVI receptor complex could bind up to 3 collagen fibrils (Jung & Moroi 2008). The Src family kinases Fyn and Lyn constitutively associate with the GPVI-FceRIgamma complex in platelets and initiate platelet activation through phosphorylation of the immunoreceptor tyrosine-based activation motif (ITAM) in the FceRIgamma chain, leading to binding and activation of the tyrosine kinase Syk. Downstream of Syk, a series of adapter molecules and effectors lead to platelet activation.
Where:
  GPVI:FceRI gamma:FYN:LYN = complex of Fyn, GP VI : FceRI gamma dimer, LYN
  GP VI : FceRI gamma dimer = complex of FCERIG dimer, GP6
  FCERIG dimer = complex of 2 FCER1G
  GPVI:FceRI gamma:FYN:LYN:Collagen type I = complex of Collagen type I fibril, GPVI:FceRI gamma:FYN:LYN
References, PMID: 9295288, 19065783
Follows, from another pathway: GPVI binds Fyn and Lyn (in Platelet Adhesion to exposed collagen)
Leads on, in another pathway, to: Fyn/Lyn-mediated phosphorylation of FcR1 gamma (in GPVI-mediated activation cascade)

12. CD177 binds PECAM-1
Inputs: PECAM1 + CD177
Outputs: PECAM1:CD177
Takes place in: plasma membrane
CD177 is a 58- to 64-kDa glycosylphosphatidylinositol-anchored glycoprotein expressed exclusively by neutrophils, neutrophilic metamyelocytes, and myelocytes, but not by any other blood cells. It has been shown that neutrophil-specific CD177 is a heterophilic binding partner of PECAM-1, constituting a novel pathway that promotes neutrophil transmigration.
Where:
  PECAM1:CD177 = complex of PECAM1, CD177
References, PMID: 17580308, 17116209

13. CEACAM1,3,5,6 bind opa proteins
Inputs: CEACAM1,3,5,6 [plasma membrane] + opa proteins [cell outer membrane]
Outputs: CEACAM1,3,5,6:opa proteins [plasma membrane]
The carcinoembryonic antigen (CEA) gene family, part of the immunoglobulin (Ig) gene superfamily, is a diverse set of highly glycosylated glycoproteins. Two types of membrane anchorage are found in the CEA subgroup of CEACAM proteins. CEACAM1 and CEACAM3 contain a hydrophobic transmembrane domain followed by a cytoplasmic domain, while CEA (also known as CEACAM5) and CEACAM6 are attached to the cell surface via a glycosylphosphatidylinositol (GPI) moiety (Hammarstrom et al. 1999). CEA, CEACAM1, CEACAM3, and CEACAM6 have been shown to serve as receptors for the neisserial phase-variable opacity-associated (Opa) adhesin proteins (Chen & Gotschlich, 1996, Bos et al. 1997, Popp et al. 1999). These adhesin proteins are a major surface component of Neisseria meningitidis and Neisseria gonorrhoeae, and are responsible for bacterial adherence and entry into host cells and interactions with the host immune system. These receptors also bind to DraE adhesin of Escherichia coli (Berger et al. 2004).
Where:
  CEACAM1,3,5,6 = any of CEACAM1, CEACAM3, GPI-CEACAM5, GPI-CEACAM6
  GPI-CEACAM5: with L-alanine amide at 685
  opa proteins = any of op28 (Unknown), opaA, opaB, opaC, opaG, opaI, piiC, opa65 (Unknown), opa66 (Unknown), opa67 (Unknown), opa68 (Unknown), opaD, opaE, opaF, opaH, opaJ, opaK
  CEACAM1,3,5,6:opa proteins = complex of CEACAM1,3,5,6, opa proteins
References, PMID: 9169774, 21204865, 15130118, 10202129, 8962144, 11207550

14. ITGA4:ITGB1 binds natalizumab
Inputs: AN100226 (6591) [extracellular region] + VLA-4 [plasma membrane]
Outputs: ITGA4:ITGB1:natalizumab [plasma membrane]
Integrins are the receptors that mediate cell adhesion to the extracellular matrix (ECM). They are involved in cell adhesion and recognition in a variety of processes including embryogenesis, hemostasis, tissue repair, immune response and metastatic diffusion of tumor cells. Integrin alpha-4 (ITGA4) is a receptor for fibronectin. ITGA4 functions as a heterodimer of an alpha subunit and the beta subunit of either the beta-1 chain or the beta-7 chain (ITGA4:ITGB1 shown here).
Natalizumab (Tysabri) is a humanised monoclonal antibody against the cell adhesion molecule α4-integrin. It is a medication used to treat multiple sclerosis and Crohn's disease (No authors 2004). It binds to the α4-subunit of α4b1 and α4b7 integrins expressed on the surface of all leukocytes except neutrophils, and inhibits the α4-mediated adhesion of leukocytes to their counter-receptors. This is thought to reduce the ability of inflammatory immune cells to attach to and pass through the cell layers lining the intestines and blood–brain barrier (Rice et al. 2005).
References, PMID: 15851719, 15293871

15. TSPAN7 binds PICK1
Inputs: TSPAN7 + PICK1
Outputs: TSPAN7:PICK1
Takes place in: plasma membrane
Tetraspanin 7 (TSPAN7) a member of the tetraspanin superfamily associates dynamically with numerous partner proteins in tetraspanin-enriched microdomains (TEMs) of the plasma membrane (Boucheix and Rubinstein, 2001). TSPAN7 promotes filopodia and dendritic spine formation in cultured hippocampal neurons, and is required for spine stability and normal synaptic transmission. Via its C-terminus, TSPAN7 interacts with the PDZ domain of protein interacting with C kinase 1 (PICK1), to regulate PICK1 and GluR2/3 association and AMPA receptor trafficking (Bassani et al. 2012). PICK1 is involved in the internalization and recycling of AMPA receptors (AMPARs) (Perez et al. 2001). In hippocampal neurons, TSPAN7 may regulate AMPA receptor trafficking by limiting PICK1 accessibility to AMPA receptors and suggest an additional mechanism for the functional maturation of glutamatergic synapses, whose impairment is implicated in intellectual disability (Bassani et al. 2012).
Where:
  TSPAN7:PICK1 = complex of TSPAN7, PICK1
References, PMID: 11466413, 11577978, 22445342

16. Integrin alphaXbeta2 binds JAM3
Inputs: ITGAX:ITGB2 + JAM3
Outputs: Integrin alphaXbeta2:JAM3
Takes place in: plasma membrane
Although JAM-C is better known for its interaction with MAC-1, an interaction with CD11c/CD18 (known as alpha X beta 2), has also been described.
Where:
  ITGAX:ITGB2 = complex of ITGB2, ITGAX
  Integrin alphaXbeta2:JAM3 = complex of ITGAX:ITGB2, JAM3
References, PMID: 12208882, 17625065, 17525755

17. PSGs bind proteoglycans and TGF-beta1
Inputs: Proteoglycans,TGFB1 [plasma membrane] + PSGs [extracellular region]
Outputs: PSGs:Proteoglycan,TGFB1 [plasma membrane]
The pregnancy-specific glycoproteins (PSGs) are the most abundant trophoblastic proteins in maternal blood during human pregnancy. They are secreted by the syncytiotrophoblast and are detected around day 14 post fertilization. The PSG family belongs to the carcinoembryonic antigen family. There are ten human protein-coding PSG genes (PSG1- PSG9, PSG11) (Thompson et al. 1990). Several studies indicate that PSGs have immunoregulatory, proangiogenic, and anti-platelet functions. PSGs (PSG1) binds to cell surface proteoglycans that have covalently attached glycosaminoglycans (GAGs), specifically to syndecans 1-4 and glypican-1, to induce endothelial tube formation (Lisboa et al. 2011). PSG1 interacts with and activates Transforming growth factor beta 1 (TGFB1) (Blois et al. 2014, Moore & Dveksler 2014). During pregnancy, TGFB1 regulates many processes essential for pregnancy success including trophoblast invasion and proliferation, angiogenesis, extracellular matrix formation and tolerance to the foetal semi-allograft (Jones et al. 2006). TGFB1 also regulates the production of vascular endothelial growth factor (VEGF) and this may contribute to PSG1-induced VEGF-A secretion (Ha et al. 2010). Therefore the pro-angiogenic properties of some PSGs are mediated by two different mechanisms, TGF-beta mediated induction of VEGF-A, and direct interaction of PSGs with GAGs on the surface of endothelial cells.
Where:
  Proteoglycans,TGFB1 = any of GPC1, Syndecans1-4, TGFB1
  Syndecans1-4 = any of Syndecan-1, Syndecan-2, Syndecan-3, Syndecan-4
  Syndecan-1 = any of HS(1)-SDC1, HS(2)-SDC1, HS(3)-SDC1, HS(4)-SDC1, HS(5)-SDC1, HS(6)-SDC1
  HS(1)-SDC1: with O-xylosyl-L-serine
  HS(2)-SDC1: with O-xylosyl-L-serine
  HS(3)-SDC1: with O-xylosyl-L-serine
  HS(4)-SDC1: with O-xylosyl-L-serine
  HS(5)-SDC1: with O-xylosyl-L-serine
  HS(6)-SDC1: with O-xylosyl-L-serine
  Syndecan-2 = any of HS(1)-SDC2, HS(2)-SDC2, HS(3)-SDC2, HS(4)-SDC2, HS(5)-SDC2, HS(6)-SDC2
  HS(1)-SDC2: with O-xylosyl-L-serine
  HS(2)-SDC2: with O-xylosyl-L-serine
  HS(3)-SDC2: with O-xylosyl-L-serine
  HS(4)-SDC2: with O-xylosyl-L-serine
  HS(5)-SDC2: with O-xylosyl-L-serine
  HS(6)-SDC2: with O-xylosyl-L-serine
  Syndecan-3 = any of HS(1)-SDC3, HS(2)-SDC3, HS(3)-SDC3, HS(4)-SDC3, HS(5)-SDC3, HS(6)-SDC3
  HS(1)-SDC3: with O-xylosyl-L-serine
  HS(2)-SDC3: with O-xylosyl-L-serine
  HS(3)-SDC3: with O-xylosyl-L-serine
  HS(4)-SDC3: with O-xylosyl-L-serine
  HS(5)-SDC3: with O-xylosyl-L-serine
  HS(6)-SDC3: with O-xylosyl-L-serine
  Syndecan-4 = any of HS(1)-SDC4, HS(2)-SDC4, HS(3)-SDC4, HS(4)-SDC4, HS(5)-SDC4, HS(6)-SDC4
  HS(1)-SDC4: with O-xylosyl-L-serine
  HS(2)-SDC4: with O-xylosyl-L-serine
  HS(3)-SDC4: with O-xylosyl-L-serine
  HS(4)-SDC4: with O-xylosyl-L-serine
  HS(5)-SDC4: with O-xylosyl-L-serine
  HS(6)-SDC4: with O-xylosyl-L-serine
  PSGs = any of PSG1, PSG11, PSG2, PSG3, PSG4, PSG5, PSG6, PSG7, PSG8, PSG9
  PSGs:Proteoglycan,TGFB1 = complex of Proteoglycans,TGFB1, PSGs
References, PMID: 1690992, 20335639, 25023693, 16885531, 21193412, 23945545

18. SL (surrogate light chain) binds IgH to form pre-BCR
Inputs: 2 IgM Heavy Chain [plasma membrane] + 2 Pre-B Cell Surrogate Light Chain [extracellular region]
Outputs: IgM with Surrogate Light Chain [plasma membrane]
The pre-BCR is a heterodimer composed of an immunoglobulin (Ig) heavy chain molecule (IgH) covalently associated with an immunoglobulin light chain-like molecule called the surrogate light chain (SL). The SL consists of two non-covalently associated proteins called lamda-5 (CD179a) and VPREB (CD179b) (Melchers 1993). Pre-BCR signalling promotes the generation of a large pool of precursor cells that can undergo light-chain gene rearrangement (Rickert 2013).
Where:
  IgM Heavy Chain = complex of Ig Heavy Chain V Region, IGHM
  Pre-B Cell Surrogate Light Chain = complex of IGLL1, Vpre-B Cell Light Chain
  Vpre-B Cell Light Chain = any of VPREB1, VPREB3
  IgM with Surrogate Light Chain = complex of 2 IgM Heavy Chain, 2 Pre-B Cell Surrogate Light Chain
References, PMID: 23883968, 8166770

19. CD84 homodimerises
Inputs: 2 CD84
Outputs: CD84 dimer
Takes place in: plasma membrane
CD84 is a homophilic receptor expressed on T cells, B cells, dendritic cells, monocytes, macrophages, eosinophils, mast cells, granulocytes, and platelets. CD84 expression increases following activation of T cells, B cells, and dendritic cells. CD84 homophilic engagement is known to induce platelet stimulation.
Where:
  CD84 dimer = complex of 2 CD84
References, PMID: 11564780, 17563375

20. EPCAM binds itself to form homotypic cell adhesion
Inputs: 2 EPCAM
Outputs: EPCAM dimer
Takes place in: plasma membrane
Epithelial cell adhesion molecule (EPCAM) is a type I membrane protein expressed in a variety of human epithelial tissues, cancers, and progenitor and stem cells. It consists of an extracellular domain with epidermal growth factor (EGF)-like and thyroglobulin repeat-like domains, a single transmembrane domain, and a short 26-amino acid intracellular domain called EpICD (Balzar et al. 1999). In normal cells EPCAM is predominantly present at the surfaces of intercellular spaces where epithelial cells form very tight junctions. The extracellular domain of EPCAM interacts with a second EPCAM molecule resulting in homotypic cell-cell adhesion (Litvinov et al. 1994, 1997). Formation of EPCAM-mediated adhesions has a negative regulatory effect on adhesions mediated by classic cadherins, which may have strong effects on the differentiation and growth of epithelial cells (Balzar et al. 1999).
Where:
  EPCAM dimer = complex of 2 EPCAM
References, PMID: 10606205, 9382878, 8163559, 17600130

21. E-selectin binds E-selectin ligand
Inputs: 2 SELE ligands + SELE
Outputs: E-selectin:ESL
Takes place in: plasma membrane
E-selectin is an adhesion molecule on the cell surface of endothelial cells. It participates in the binding of leukocytes to activated blood vascular endothelium during inflammation or metastasis (Haraldsen G et al. 1996). Leucocytes express E-selectin ligand 1 (ESL-1) and P-selectin glycoprotein ligand-1 (PCGL-1) which were identified as the ligands for E-selectin (Graves BJ et al 1994; Asa D et al 1995). E-selectin has been also implicated in mediating tissue-specific homing primitive hematopoietic progenitor cells (HPCs) into bone marrow (BM). PCGL-1, CD43, CD44 were shown to function as E-selectin ligands on human BM cells (Dimitroff CJ et al. 2001; Katayama Y et al. 2003; Merzaban JS et al. 2011).
Where:
  SELE ligands = any of GLG1, CD44, SPN, SELPLG
  E-selectin:ESL = complex of 2 SELE ligands, SELE
References, PMID: 12763924, 11402070, 7509040, 8786319, 21659548, 7538120

22. JAM2 dimerises
Inputs: 2 JAM2
Outputs: JAM2 dimer
Takes place in: plasma membrane
Apart from its well-established interaction with Integrin alpha4beta1 (VLA-4), JAM2 (JAM-B) is also known to homodimerize.
Where:
  JAM2 dimer = complex of 2 JAM2
References, PMID: 17525755

23. Integrin alphaMbeta2 (MAC1) binds JAM3
Inputs: JAM3 + Integrin MAC-1
Outputs: Integrin alphaMbeta2:JAM3
Takes place in: plasma membrane
Recruitment of monocytic cells to the vessel wall by platelets is mediated via CD11b/CD18 (Mac-1) and platelet JAM-C. In the case of dendritic cells, this interaction leads to their activation and platelet phagocytosis. This process may be of importance for progression of atherosclerotic lesions.
Where:
  Integrin MAC-1 = complex of ITGB2, ITGAM
  Integrin alphaMbeta2:JAM3 = complex of JAM3, Integrin MAC-1
References, PMID: 17379836, 17525755

24. P-selectin binds P-selectin ligand
Inputs: 2 SELPLG + Selectins
Outputs: Selectins:2xSELPG
Takes place in: plasma membrane
PSGL-1 is expressed as a homodimer of two 120-kDa subunits that binds all four selectins, with the highest affinity for P-selectin, and is known to be constitutively expressed on the surface of platelets and most types of leukocytes. Besides playing a critical role in the inflammatory response by mediating leukocyte-leukocyte and leukocyte-endothelium interactions, PSGL-1 also participates in the hemostatic process by mediating leukocyte-platelet interactions.
Where:
  Selectins = any of ESAM, SELL, SELP, SELE
  Selectins:2xSELPG = complex of 2 SELPLG, Selectins
References, PMID: 17322099, 14615387, 7521878

25. CD58 binds CD2
Inputs: CD58 + CD2
Outputs: CD58:CD2
Takes place in: plasma membrane
The crystal structure of the human CD2-CD58 complex also shows that most of the residues at the interface between these two proteins are charged and form several inter-protein salt bridges.
Where:
  CD58:CD2 = complex of CD58, CD2
References, PMID: 14529530, 17172599

26. Platelet-derived TREM-1 ligand binds to TREM-1
Inputs: TREM1 + Ligand to TREM-1 on the platelet membrane
Outputs: TREM-1 bound to its ligand
Takes place in: plasma membrane
The triggering receptor expressed on myeloid cells 1 (TREM-1) plays an important role in the innate immune response related to severe infections and sepsis. Although the identity and occurrence of the natural TREM-1 ligands are so far unknown, the presence of a ligand for TREM-1 on human platelets has been established. It has been suggested that TREM1 recognizes soluble proteins or cell-surface proteins which are upregulated as a result of inflammation and/or tissue damage and also bacterial LPS (Tessarz & Cerwenka 2008).
Where:
  TREM-1 bound to its ligand = complex of TREM1, Ligand to TREM-1 on the platelet membrane
References, PMID: 18192027, 17452516

27. Glycophorins bind plasmodium falciparum Ags
Inputs: GYPA,GYPB,GYPC + eba-175,ebl1,eba-140
Outputs: GYPA,GYPB,GYPC:eba-175,ebl1,eba-140
Takes place in: plasma membrane
Red blood cell (RBC) glycophorins are integral membrane proteins that are rich in sialic acids. They carry blood group antigenic determinants and serve as ligands for viruses, bacteria, and parasites. They are used as markers to study normal and pathological differentiation of erythroid tissue. RBC glycophorins include glycophorins A (GPYA) to E and are divided into two groups. GPYA and GPYB carry MN and Ss blood group antigens and may act as receptors for Plasmodium falciparum (Cartron & Rahuel 1992). GPYA and GPYB are recognized by P. falciparum erythrocyte-binding antigen 175 (EBA-175) (Wanaguru et al. 2013) and erythrocyte-binding ligand 1 (EBL-1) (Mayer et al. 2009), respectively. GLYC codes for the Gerbich (Ge) blood group antigens and is a receptor for P. falciparum invasion, recognizing EBA-140 on the surface of merozoites (Maier et al. 2003).
Where:
  GYPA,GYPB,GYPC = any of GYPA, GYPB, GYPC
  eba-175,ebl1,eba-140 = any of eba-175 (eba1), ebl1 (ebl-1), eba-140 (PF3D7_1301600)
  GYPA,GYPB,GYPC:eba-175,ebl1,eba-140 = complex of GYPA,GYPB,GYPC, eba-175,ebl1,eba-140
References, PMID: 19279206, 12469115, 24043627, 1591491

28. JAM3 dimerises
Inputs: 2 JAM3
Outputs: JAM3 dimer
Takes place in: plasma membrane
JAM-C has been detected in epithelial-cell desmosomes. JAM-C homodimers are prominently located in endothelial-cell tight junctions.
Where:
  JAM3 dimer = complex of 2 JAM3
References, PMID: 17099249, 17525755

29. protein C -> activated protein C + protein C heavy chain activation peptide
Inputs: PROCR:Protein C [plasma membrane]
Outputs: PROC(200-211) [extracellular region] + PROCR:Activated protein C [plasma membrane]
Catalysed by: activated thrombin:thrombomodulin [plasma membrane], serine-type endopeptidase activity (active unit: activated thrombin (factor IIa)) (EC 3.4.21.-)
Positive regulators: Platelet Factor 4 [extracellular region]
Thrombin complexed with thrombomodulin at the endothelial cell surface cleaves the heavy chain of protein C, generating activated protein C and an activation peptide. The activation peptide has no known function.
Where:
  PROCR:Protein C = complex of PROCR, Protein C
  Protein C = complex of 8xCbxE-3D-PROC(43-197), PROC(200-461)
  8xCbxE-3D-PROC(43-197): with L-gamma-carboxyglutamic acid at 71, L-gamma-carboxyglutamic acid at 68, L-gamma-carboxyglutamic acid at 67, L-gamma-carboxyglutamic acid at 62, L-gamma-carboxyglutamic acid at 61, L-gamma-carboxyglutamic acid at 58, L-gamma-carboxyglutamic acid at 56, L-gamma-carboxyglutamic acid at 49, (2S,3R)-3-hydroxyaspartic acid at 113
  PROCR:Activated protein C = complex of Activated protein C, PROCR
  Activated protein C = complex of 8xCbxE-3D-PROC(43-197), Ca2+, PROC(212-461)
  activated thrombin:thrombomodulin = complex of activated thrombin (factor IIa), THBD
  activated thrombin (factor IIa) = complex of 6 Ca2+, F2(364-622), F2(315-363)
  Platelet Factor 4 = any of PF4(32-101), PF4V1(31-104)
References, PMID: 15705565, 468991, 2538457
Follows, from another pathway: activated thrombin (factor IIa) + thrombomodulin -> activated thrombin:thrombomodulin (in Regulation of clotting cascade); EPCR binds Protein C (in Regulation of clotting cascade)
Leads on, in another pathway, to: Activated protein C is released from PROCR (in Regulation of clotting cascade)

30. OLR1 binds to oxidized LDL
Inputs: LDL [extracellular region] + 2 OLR1 [plasma membrane]
Outputs: OLR1 bound to oxidized LDL [plasma membrane]
The lectin-like oxidized low density lipoprotein receptor- 1 (Lox-1) mediates the recognition and internalization of oxidatively modified low density lipoprotein. This interaction results in a number of pro-atherogenic cellular responses that probably play a significant role in the pathology of atherosclerosis.
Where:
  LDL = complex of APOB(28-4563), 1500 CHEST, 690 PL, 170 TAGs, 670 CHOL
  CHEST = cholesteryl ester
  PL = phospholipid
  TAGs = triglyceride
  CHOL = cholesterol
  OLR1 bound to oxidized LDL = complex of LDL, 2 OLR1
References, PMID: 9052782, 9763524, 11256994, 15000751, 9693095

31. TNFRSF10D binds TNFRSF10A or TNFRSF10B
Inputs: DR4,DR5 + 2 TNFRSF10D
Outputs: DR4,5:DcR2
Takes place in: plasma membrane
TNFRSF10D (also known as DcR2 or TRAILR4) inhibits pro-apoptotic signaling by TRAIL (TNFSF10) receptors TNFRSF10A (TRAILR1, DR4) and TNFRSF10B (TRAILR2, DR5). TNFRSF10D has a truncated death domain (DD) but has the motifs involved in oligomerization of TRAIL receptors. While it was initially thought that TNFRSF10D functions as a decoy receptor that competes with TNFRSF10A and TNFRSF10B for ligand binding (Pan et al. 1997), latest studies indicate that it prevents TRAIL signaling by forming heterodimers with TNFRSF10A and TNFRSF10B and thus preventing formation of functional homotrimeric TRAIL ligand:receptor complexes (Neumann et al. 2014).
Where:
  DR4,DR5 = any of TNFRSF10A, TNFRSF10B
  DR4,5:DcR2 = any of DR4:DcR2, DR5:DcR2
  DR4:DcR2 = complex of TNFRSF10A, TNFRSF10D
  DR5:DcR2 = complex of TNFRSF10D, TNFRSF10B
References, PMID: 24764293, 9242610
Follows, from another pathway: TP53 stimulates transcription of TNFRSF10A, TNFRSF10B,TNFRSF10C and TNFRSF10D genes (in TP53 Regulates Transcription of Death Receptors and Ligands)

32. Integrin alphaLbeta2 (LFA-1) binds F11R (JAM-A)
Inputs: F11R + ITGAL:ITGB2
Outputs: Integrin alphaLbeta2:F11R
Takes place in: plasma membrane
JAM-A plays a key role in leukocyte transmigration and inflammatory extravasation. Transmigration of human leukocytes has been shown to involve heterophilic interactions of JAM-A with its integrin receptor LFA-1.
Where:
  ITGAL:ITGB2 = complex of ITGB2, ITGAL
  Integrin alphaLbeta2:F11R = complex of F11R, ITGAL:ITGB2
References, PMID: 15528364, 11812992, 17525755, 15681301

33. MERTK receptor binds ligands (Gas6 or Protein S)
Inputs: MERTK [plasma membrane] + TAM receptor ligands [extracellular region]
Outputs: MERTK:MERKT ligands [plasma membrane]
MerTK appears to be required for ingestion of apoptotic cells by professional phagocytes such as monocytes/macrophages, retinal pigment epithelial cells and dendritic cells. Mer appears to be able to induce the cytoskeletal remodelling that is required for engulfment during phagocytosis. For instance, a deletion in the MERTK gene was identified as the underlying cause for retinal dystrophy which involves an impairment in the ingestion of shed photoreceptor cell fragments by retinal pigment epithelial cells.
The biological ligands for MerTK are two highly similar vitamin K-dependent proteins, Gas6 and protein S (PS), a negative regulator of blood coagulation. Both proteins are composed an N-terminal region containing multiple post-translationally modified gamma-carboxyglutamic acid residues (Gla). The Gla region possesses the ability to interact in a conformationally specific manner with negatively charged membrane phospholipids, which is thought to mediate the binding of both Gas6 and PS to apoptotic cells. In this way, they are thought to act as recognition bridges between apoptotic cells and the phagocyte cell that ingest them.
Where:
  TAM receptor ligands = any of 11xCbxE-GAS6(39-678), 11xCbxE-PROS1
  11xCbxE-GAS6(39-678): with L-gamma-carboxyglutamic acid at 54, L-gamma-carboxyglutamic acid at 55, L-gamma-carboxyglutamic acid at 62, L-gamma-carboxyglutamic acid at 64, L-gamma-carboxyglutamic acid at 67, L-gamma-carboxyglutamic acid at 68, L-gamma-carboxyglutamic acid at 73, L-gamma-carboxyglutamic acid at 74, L-gamma-carboxyglutamic acid at 77, L-gamma-carboxyglutamic acid at 80, L-gamma-carboxyglutamic acid at 84
  11xCbxE-PROS1: with L-gamma-carboxyglutamic acid at 77, L-gamma-carboxyglutamic acid at 73, L-gamma-carboxyglutamic acid at 70, L-gamma-carboxyglutamic acid at 67, L-gamma-carboxyglutamic acid at 66, L-gamma-carboxyglutamic acid at 61, L-gamma-carboxyglutamic acid at 60, L-gamma-carboxyglutamic acid at 57, L-gamma-carboxyglutamic acid at 55, L-gamma-carboxyglutamic acid at 48, L-gamma-carboxyglutamic acid at 47
  MERTK:MERKT ligands = complex of MERTK, TAM receptor ligands
References, PMID: 17064312, 17442946, 16737840
Leads on, in another pathway, to: Dengue virion envelope phosphatidylserine binds liganded TAM-family receptor (in Dengue Virus Attachment and Entry)

34. CXADR binds to AMICA1
Inputs: AMICA1 (JAML) + CXADR
Outputs: CXADR bound to JAML
Takes place in: plasma membrane
JAM members, such as JAML, bind coxsackie and adenovirus receptor (CXADR) on epithelial and endothelial cells.
Where:
  CXADR bound to JAML = complex of AMICA1 (JAML), CXADR
References, PMID: 15800062, 16904340

Members (sub-pathways included) (214): 6591, ANGPT1, ANGPT2, ANGPT4, APOB, ATP1B1, ATP1B2, ATP1B3, BSG, CAV1, CD177, CD2, CD244, CD44, CD47, CD48, CD58, CD74, CD84, CD99, CD99L2, CEACAM1, CEACAM3, CEACAM5, CEACAM6, CEACAM8, CXADR, DOK2, EPCAM, ESAM, F11R, F2, FCAMR, FCER1G, FN1, FYN, GAS6, GLG1, GP6, GPC1, GRB14, GRB2, GRB7, GYPA, GYPB, GYPC, HRAS, IGHA1, IGHA2, IGHM, IGHV, IGHV1-2, IGHV1-46, IGHV1-69, IGHV2-5, IGHV2-70, IGHV3-11, IGHV3-13, IGHV3-23, IGHV3-30, IGHV3-33, IGHV3-48, IGHV3-53, IGHV3-7, IGHV3-9, IGHV4-34, IGHV4-39, IGHV4-59, IGHV7-81, IGKC, IGKV1-12, IGKV1-16, IGKV1-17, IGKV1-5, IGKV1D-12, IGKV1D-16, IGKV1D-33, IGKV1D-39, IGKV2-29, IGKV2-30, IGKV2D-28, IGKV2D-30, IGKV2D-40, IGKV3-11, IGKV3-15, IGKV3-20, IGKV3D-20, IGKV4-1, IGKV5-2, IGLC1, IGLC2, IGLC3, IGLC6, IGLC7, IGLL1, IGLV, IGLV1-36, IGLV1-40, IGLV1-44, IGLV1-47, IGLV1-51, IGLV10-54, IGLV11-55, IGLV2-11, IGLV2-14, IGLV2-18, IGLV2-23, IGLV2-33, IGLV2-8, IGLV3-1, IGLV3-12, IGLV3-16, IGLV3-19, IGLV3-21, IGLV3-22, IGLV3-25, IGLV3-27, IGLV4-3, IGLV4-60, IGLV4-69, IGLV5-37, IGLV5-45, IGLV6-57, IGLV7-43, IGLV7-46, IGLV8-61, INPP5D, ITGA3, ITGA4, ITGA5, ITGA6, ITGAL, ITGAM, ITGAV, ITGAX, ITGB1, ITGB2, ITGB3, JAM2, JAM3, JAML, JCHAIN, KRAS, L1CAM, LCK, LYN, MAG, MERTK, MIF, MMP1, NRAS, OLR1, PECAM1, PF4, PF4V1, PICK1, PIK3CA, PIK3CB, PIK3R1, PIK3R2, PLCG1, PPIA, PPIL2, PROC, PROCR, PROS1, PSG1, PSG11, PSG2, PSG3, PSG4, PSG5, PSG6, PSG7, PSG8, PSG9, PTPN11, PTPN6, SDC1, SDC2, SDC3, SDC4, SELE, SELL, SELP, SELPLG, SHC1, SIRPA, SIRPG, SLC16A1, SLC16A3, SLC16A8, SLC3A2, SLC7A10, SLC7A11, SLC7A5, SLC7A6, SLC7A7, SLC7A8, SLC7A9, SOS1, SPN, SRC, TEK, TGFB1, THBD, TNFRSF10A, TNFRSF10B, TNFRSF10D, TREM1, TSPAN7, VPREB1, VPREB3, YES1
Neisseria gonorrhoeae genes: Unknown, opaA, opaB, opaC, opaD, opaE, opaF, opaG, opaH, opaI, opaJ, opaK, piiC
Plasmodium falciparum CAMP/Malaysia genes: eba1
Plasmodium falciparum genes: ebl-1
Plasmodium falciparum 3D7 genes: PF3D7_1301600